Enzyme: PLK1
Organism: Homo sapiens
Modification: phosphorylation
Protein name: Serine/threonine-protein kinase PLK1

Substrates and sites (the sources may list a subunit or partner of the modifying enzyme):
- AHR: Ser489 [SIGNOR; PMID 37988371]
- ANAPC1: Thr291 [HPRD, KEA, PhosphoSite, phosphoELM; PMID 14657031]; Ser355 [HPRD, KEA, PhosphoSite, SIGNOR, phosphoELM; PMID 14657031]; Ser373 [KEA, PhosphoSite, phosphoELM; PMID 14657031]; Ser377 [HPRD, KEA, PhosphoSite, phosphoELM; PMID 14657031]; Thr520 [HPRD, KEA, PhosphoSite, phosphoELM; PMID 14657031]; Thr530 [HPRD, KEA, PhosphoSite, phosphoELM; PMID 14657031]; Ser547 [HPRD, KEA, PhosphoSite, phosphoELM; PMID 14657031]; Ser686 [HPRD, KEA, PhosphoSite, phosphoELM; PMID 14657031, 16565220]; Ser688 [HPRD, KEA, PhosphoSite, phosphoELM; PMID 14657031, 15302935, 16565220]; Thr701 [HPRD, KEA, PhosphoSite, phosphoELM; PMID 14657031]
- ANAPC4: Ser779 [HPRD, KEA, PhosphoSite, phosphoELM; PMID 14657031]
- ANAPC7: Ser17 [KEA, PhosphoSite; PMID 14657031]; Ser23 [KEA, PhosphoSite; PMID 14657031]; Ser30 [KEA, PhosphoNetworks, PhosphoSite; PMID 14657031]; Ser64 [PhosphoSite]
- ARHGDIA: Thr91 [SIGNOR; PMID 38355643]
- ATXN10: Ser77 [PhosphoSite, REACH, RLIMS-P, SIGNOR, Sparser; PMID 21857149, 25666058]; Thr82 [PhosphoSite, REACH, SIGNOR, Sparser; PMID 21857149, 25666058]
- AXIN2: Ser311 [PhosphoSite, REACH, SIGNOR, Sparser; PMID 28415805, 29716963, 26438599]
- BCL2L1: Ser62 [PhosphoSite, REACH, phosphoELM; PMID 27398719, 28481930, 33498615]
- BEX4: Thr107 [REACH, SIGNOR, Sparser; PMID 30367032]
- BIRC5: Ser20 [PhosphoSite, REACH, SIGNOR, Sparser; PMID 20427271, 21148584, 21330050, 22560880, 24069188, 24091645, 25169932, 31819079, 32921957]; Thr21 [PhosphoSite]
- BORA: Ser497 [NCI-PID, PhosphoSite, REACH, RLIMS-P, SIGNOR, Sparser; PMID 18378770, 18521620, 27504491]; Thr501 [NCI-PID, PhosphoSite, SIGNOR; PMID 18378770, 18521620]
- BRCA1: Ser1164 [PhosphoSite, REACH, RLIMS-P, Sparser; PMID 26745677]
- BRCA2: Ser193 [HPRD, KEA, PhosphoSite, SIGNOR, Sparser, phosphoELM; PMID 12815053, 32286328]; Thr203 [PhosphoSite, SIGNOR; PMID 12815053]; Ser205 [PhosphoSite, SIGNOR; PMID 12815053]; Ser206 [PhosphoSite, SIGNOR; PMID 12815053]; Thr207 [PhosphoSite, SIGNOR, Sparser; PMID 12815053, 32286328, 34359619]; Ser239 [HPRD, KEA, PhosphoNetworks, PhosphoSite; PMID 12815053]
- BRF1: Thr270 [PhosphoSite]; Ser450 [PhosphoSite, Sparser; PMID 22281053, 31781337]
- BUB1B: Ser676 [KEA, NCI-PID, PhosphoSite, REACH, SIGNOR, Sparser, dbPTM, phosphoELM; PMID 17785528, 22566210, 23455478, 23695676, 26259146, 27308323, 33280275]; Thr680 [PhosphoSite, SIGNOR; PMID 23079597]; Thr792 [PhosphoSite, SIGNOR, dbPTM; PMID 17376779]; Thr1008 [PhosphoSite, SIGNOR, dbPTM; PMID 17376779]
- CASP8: Ser305 [PhosphoSite, SIGNOR; PMID 24484936]
- CCNB1: Ser126 [HPRD, KEA, PhosphoSite, Reactome, SIGNOR, phosphoELM; PMID 11242082, 12447691]; Ser128 [HPRD, KEA, PhosphoSite, Reactome, SIGNOR, phosphoELM; PMID 11242082, 12447691]; Ser133 [HPRD, KEA, PhosphoSite, REACH, Reactome, SIGNOR, Sparser, dbPTM, phosphoELM; PMID 11242082, 16854412, 20404109, 26729093, 26899266, 31131683, 32518522, 12447691, 12524548]; Ser147 [HPRD, KEA, PhosphoNetworks, PhosphoSite, REACH, RLIMS-P, Reactome, SIGNOR, Sparser, phosphoELM; PMID 11242082, 16854412, 20404109, 32518522]
- CCNT1: Ser564 [PhosphoSite, RLIMS-P, SIGNOR, Sparser; PMID 23977272]
- CDC16: Ser112 [PhosphoSite, phosphoELM]
- CDC20: Ser170 [PhosphoSite, REACH, RLIMS-P, SIGNOR, Sparser; PMID 23643811]
- CDC23: Thr562 [HPRD, PhosphoSite, phosphoELM]; Thr565 [HPRD, PhosphoSite, phosphoELM]
- CDC25B: Ser50 [PhosphoSite]; Thr58 [PhosphoSite]; Thr127 [PhosphoSite]; Thr167 [PhosphoSite]; Ser209 [PhosphoSite]; Thr265 [PhosphoSite]; Ser291 [PhosphoSite]; Ser353 [PhosphoSite]; Ser375 [PhosphoSite]; Ser397 [PhosphoSite]; Thr404 [PhosphoSite]; Ser465 [PhosphoSite]; Ser513 [PhosphoSite]
- CDC25C: Ser75 [PhosphoSite]; Ser198 [HPRD, KEA, NCI-PID, PhosphoNetworks, PhosphoSite, REACH, RLIMS-P, Reactome, SIGNOR, Sparser, phosphoELM; PMID 11897663, 14968113, 10980711, 17097061, 17634129, 19607708, 20668692, 22852086, 24525428, 27038604, 28396830, 32251461, 32393310, 32518522]
- CDC27: Thr205 [HPRD, PhosphoSite, phosphoELM]; Thr209 [KEA, PhosphoSite, phosphoELM; PMID 14657031]; Ser426 [KEA, PhosphoNetworks, PhosphoSite; PMID 14657031]; Thr430 [KEA, PhosphoSite; PMID 14657031]; Ser432 [HPRD, PhosphoSite, phosphoELM]; Ser434 [KEA, PhosphoSite; PMID 14657031]; Ser435 [KEA, PhosphoNetworks, PhosphoSite; PMID 14657031, 16565220]; Thr436 [HPRD, PhosphoSite, phosphoELM]; Ser440 [HPRD, PhosphoSite, phosphoELM]; Ser441 [HPRD, PhosphoSite, phosphoELM]; Thr446 [KEA, PhosphoSite; PMID 14657031]; Thr452 [HPRD, PhosphoSite, phosphoELM]
- CDC6: Thr37 [PhosphoSite, REACH, RLIMS-P, SIGNOR; PMID 21041660]
- CDCA5: Thr115 [PhosphoSite]; Thr151 [PhosphoSite, SIGNOR; PMID 23901111]
- CDH1: Ser146 [SIGNOR, Sparser; PMID 23972993]
- CDS1: Thr68 [KEA; PMID 10973490]
- CENPQ: Thr123 [PhosphoSite, SIGNOR; PMID 25670858]; Thr135 [PhosphoSite, SIGNOR; PMID 25670858]; Ser138 [PhosphoSite, SIGNOR; PMID 25670858]; Ser139 [PhosphoSite, SIGNOR; PMID 25670858]; Ser248 [PhosphoSite, SIGNOR; PMID 25670858]; Ser249 [PhosphoSite, SIGNOR; PMID 25670858]; Ser253 [PhosphoSite, SIGNOR; PMID 25670858]; Ser255 [PhosphoSite, SIGNOR; PMID 25670858]; Thr256 [PhosphoSite, SIGNOR; PMID 25670858]
- CENPU: Ser77 [PhosphoSite, RLIMS-P, SIGNOR; PMID 17081991, 18215321]; Thr78 [PhosphoSite, REACH, RLIMS-P, SIGNOR, Sparser, dbPTM; PMID 17081991, 17188028, 18215321, 20148280, 24722413, 25658810, 33248027, 34094674, 34530686, 34759346]
- CEP55: Ser436 [HPRD, KEA, PhosphoSite, REACH, RLIMS-P, SIGNOR, Sparser, dbPTM, phosphoELM; PMID 16198290, 16964243, 18669648, 19413330, 19664994, 19691289, 20068231, 17081983, 21079244, 27127172, 29743530]
- CEP68: Ser332 [PhosphoSite, REACH, RLIMS-P, SIGNOR, Sparser; PMID 25503564]
- CHEK2: Thr26 [HPRD, KEA, PhosphoSite, REACH, SIGNOR, phosphoELM; PMID 10973490, 12024051, 12493754, 19216791]; Thr68 [HPRD, KEA, PhosphoSite, REACH, RLIMS-P, SIGNOR, Sparser, phosphoELM; PMID 10973490, 11901158, 12242661, 12493754, 18802408, 18804494, 19216791, 24844881]; Ser164 [PhosphoNetworks, PhosphoSite, REACH, Sparser; PMID 33322746]; Thr205 [PhosphoNetworks, PhosphoSite, REACH, Sparser; PMID 33322746]; Ser207 [PhosphoSite]; Ser210 [PhosphoNetworks, PhosphoSite, REACH, Sparser; PMID 33322746]; Thr248 [PhosphoSite]; Ser253 [PhosphoSite]
- CIP2A: Ser904 [PhosphoSite, REACH, RLIMS-P; PMID 28935709]
- CLASP2: Ser1027 [PhosphoSite]; Ser1034 [PhosphoSite]; Ser1053 [PhosphoSite]; Ser1092 [PhosphoSite]; Ser1234 [SIGNOR, Sparser; PMID 23045552]
- CLIP1: Ser195 [HPRD, PhosphoSite, REACH, RLIMS-P, SIGNOR, Sparser, phosphoELM; PMID 20664522, 23661607, 24630986, 26899266, 33280275]; Ser312 [HPRD, PhosphoSite, RLIMS-P, SIGNOR; PMID 24451569]
- CLSPN: Ser30 [NCI-PID, PhosphoSite, SIGNOR; PMID 16885021, 16885022, 16934469]
- CTNNB1: Ser60 [PhosphoSite, Sparser; PMID 34585824]; Ser718 [PhosphoSite, REACH, RLIMS-P, SIGNOR, Sparser; PMID 19001871]
- DCTN1: Ser179 [PhosphoSite, REACH, SIGNOR, Sparser; PMID 20679239, 21931181, 23661607, 23985322, 28415805]
- DNMT3A: Ser393 [SIGNOR, Sparser; PMID 34051063]
- DVL2: Thr206 [PhosphoSite, RLIMS-P, SIGNOR; PMID 20823832]
- ECT2: Thr815 [HPRD, KEA; PMID 16247472, 18669648]; Thr846 [HPRD, PhosphoSite, phosphoELM]
- ERCC6L: Thr1063 [PhosphoSite, RLIMS-P, dbPTM; PMID 22527115, 17218258]
- ESPL1: Thr1363 [PhosphoSite, SIGNOR; PMID 17974570]; Ser1399 [HPRD, PhosphoSite, SIGNOR, phosphoELM; PMID 17974570]
- FADD: Ser194 [HPRD, PhosphoSite, REACH, SIGNOR, Sparser, phosphoELM; PMID 20890306, 25949173]
- FBXO5: Ser145 [NCI-PID, PhosphoSite, Reactome; PMID 15148369, 15469984]; Ser149 [NCI-PID, PhosphoSite, Reactome; PMID 15148369, 15469984]
- FIRRM: Ser43 [PhosphoSite]; Ser744 [PhosphoSite]
- FOXM1: Ser724 [PhosphoSite]; Ser730 [PhosphoSite, SIGNOR, dbPTM; PMID 19737929, 19160488]; Ser739 [PhosphoSite, SIGNOR, Sparser, dbPTM; PMID 19737929, 28387346, 19160488]
- G6PD: Thr406 [SIGNOR; PMID 29138396]; Thr466 [SIGNOR; PMID 29138396]
- GORASP1: Ser189 [PhosphoSite, REACH, Sparser; PMID 23453991, 24295319, 26734607, 27242098, 29225785]
- GTSE1: Ser223 [PhosphoSite]; Ser242 [PhosphoSite]; Ser454 [HPRD, PhosphoSite]
- HNRNPU: Ser59 [PhosphoSite, REACH, RLIMS-P, Sparser; PMID 25986610, 27303920]
- HSF1: Ser216 [PhosphoSite, REACH, RLIMS-P, SIGNOR, Sparser; PMID 18794143, 32331382, 35053319]
- HSPA1A: Ser631 [PhosphoSite]; Ser633 [PhosphoSite]
- IKBKB: Ser733 [HPRD, KEA, PhosphoSite, SIGNOR, phosphoELM; PMID 18957422]; Ser740 [HPRD, KEA, PhosphoSite, SIGNOR, phosphoELM; PMID 18957422]; Ser750 [HPRD, KEA, PhosphoSite, SIGNOR, phosphoELM; PMID 18957422]
- IRS1: Ser24 [HPRD, KEA, PhosphoSite, SIGNOR, phosphoELM; PMID 15849359, 8349691]
- KAT7: Ser57 [HPRD, PhosphoSite, REACH, RLIMS-P, SIGNOR, Sparser, dbPTM, phosphoELM; PMID 18250300, 22309699, 30745998, 33014433, 17525332, 18669648, 19007248, 19413330, 19690332]
- KDM1A: Ser126 [PhosphoSite, REACH, RLIMS-P, Sparser; PMID 28344766]
- KIF20A: Ser528 [REACH, RLIMS-P, Reactome, Sparser, dbPTM; PMID 12939256, 20148280, 24244223, 16565220, 18669648, 19007248]
- KIF2B: Thr125 [PhosphoSite, REACH, RLIMS-P, SIGNOR, Sparser; PMID 22535524, 25504441, 32017920]; Ser200 [PhosphoSite, REACH; PMID 32017920]; Ser201 [PhosphoSite]; Ser204 [PhosphoSite, REACH, RLIMS-P, SIGNOR, Sparser; PMID 22535524, 25504441]
- KIF2C: Ser621 [PhosphoSite, REACH, RLIMS-P, SIGNOR, Sparser; PMID 24931513, 25504441]; Ser632 [PhosphoSite, REACH, SIGNOR; PMID 25504441]; Ser633 [PhosphoSite, REACH, RLIMS-P, SIGNOR; PMID 25504441]; Ser715 [PhosphoSite, REACH, RLIMS-P, SIGNOR, Sparser; PMID 24931513, 26206521]
- KIZ: Thr379 [NCI-PID, PhosphoSite, SIGNOR, dbPTM; PMID 16980960]
- KLF4: Ser234 [PhosphoSite, REACH, SIGNOR, Sparser; PMID 31281496]
- KMT2E: Ser861 [PhosphoSite, REACH, RLIMS-P, Sparser; PMID 27002166]
- KNL1: Thr875 [PhosphoSite]
- LRRK1: Ser1817 [PhosphoSite, SIGNOR; PMID 26192437]
- MAD1L1: Ser22 [PhosphoSite]; Ser29 [PhosphoSite]; Thr680 [PhosphoSite, SIGNOR; PMID 18922800]
- MAD2L1BP: Ser102 [PhosphoSite, SIGNOR; PMID 31118282]
- MAP2K1: Ser218 [PhosphoSite]; Ser222 [PhosphoSite]
- MAP2K2: Ser222 [PhosphoSite]; Ser226 [PhosphoSite]
- MAP9: Ser289 [PhosphoSite, SIGNOR, Sparser; PMID 20615875, 28980356]
- MDC1: Thr4 [PhosphoSite]; Ser20 [PhosphoSite]; Thr847 [PhosphoSite]
- MDM2: Ser260 [PhosphoSite, REACH, RLIMS-P, SIGNOR, Sparser; PMID 12383858, 19833129, 23948487, 24265276, 26754547, 26900800, 30862113]; Ser266 [PhosphoSite, phosphoELM]
- MRE11: Ser649 [PhosphoSite, REACH, RLIMS-P, SIGNOR, Sparser; PMID 28512243, 33066048]; Ser688 [PhosphoSite, REACH, Sparser; PMID 28512243]
- MTHFR: Thr549 [PhosphoSite, REACH, RLIMS-P, Sparser; PMID 28820331]
- MYC: Ser62 [PhosphoSite, REACH; PMID 25915540]
- MYT1: Ser426 [KEA, REACH; PMID 12738781, 26899266, 28415805]; Ser429 [HPRD, KEA; PMID 12738781]
- NCAPD3: Ser1419 [PhosphoSite]
- NCAPH2: Ser288 [PhosphoSite, REACH, RLIMS-P, SIGNOR, Sparser; PMID 28717250, 29467813]
- NEDD1: Thr382 [PhosphoSite, RLIMS-P, SIGNOR, dbPTM; PMID 19509060]; Thr389 [PhosphoSite]; Ser397 [PhosphoSite, SIGNOR, dbPTM; PMID 19509060, 18691976]; Ser404 [HPRD, PhosphoSite]; Ser426 [PhosphoSite, SIGNOR, dbPTM; PMID 19509060]; Ser433 [PhosphoSite]; Ser637 [PhosphoSite, SIGNOR, dbPTM; PMID 19509060]; Ser644 [PhosphoSite]
- NEK9: Thr210 [PhosphoSite, REACH, Reactome, SIGNOR, Sparser; PMID 23226601, 26615533, 21642957]
- NINL: Ser87 [KEA, PhosphoSite, SIGNOR, phosphoELM; PMID 12852856]; Ser88 [KEA, PhosphoNetworks, PhosphoSite, SIGNOR, phosphoELM; PMID 12852856]; Thr161 [HPRD, KEA, PhosphoNetworks, PhosphoSite, SIGNOR, phosphoELM; PMID 12852856]; Ser686 [HPRD, KEA, PhosphoSite, SIGNOR, phosphoELM; PMID 12852856]
- NOTCH1: Ser1791 [PhosphoSite, SIGNOR; PMID 31597699]; Ser2439 [PhosphoSite, SIGNOR; PMID 31597699]
- NPM1: Ser4 [HPRD, KEA, PhosphoSite, REACH, RLIMS-P, SIGNOR, Sparser, phosphoELM; PMID 15190079, 19413330, 19651622, 20068231, 17081983, 27619510]
- NUAK1: Ser476 [PhosphoSite, REACH; PMID 24785407]; Ser480 [PhosphoSite, REACH, RLIMS-P; PMID 24785407]
- NUDC: Ser274 [HPRD, KEA, NCI-PID, PhosphoNetworks, PhosphoSite, REACH, RLIMS-P, Reactome, SIGNOR, Sparser, dbPTM, phosphoELM; PMID 12852857, 16860740, 27074040, 33280275]; Ser326 [HPRD, KEA, NCI-PID, PhosphoNetworks, PhosphoSite, REACH, Reactome, SIGNOR, Sparser, phosphoELM; PMID 12852857, 16860740, 27074040, 33280275]
- OPTN: Ser177 [HPRD, PhosphoSite, REACH, RLIMS-P, Reactome, SIGNOR, Sparser; PMID 22365832, 25923723, 29867991]
- ORC2: Ser188 [PhosphoSite, REACH, RLIMS-P, Sparser; PMID 21947279, 22309699, 27330107]
- PARP10: Thr601 [PhosphoSite, REACH, SIGNOR; PMID 32060423]
- PCNT: Thr1209 [PhosphoSite]; Thr1221 [PhosphoSite]; Ser1235 [PhosphoSite, REACH, RLIMS-P, Sparser; PMID 22184200, 26647647]; Ser1241 [PhosphoSite, REACH, RLIMS-P, Sparser; PMID 22184200, 26647647]
- PIN1: Ser65 [KEA, PhosphoNetworks, PhosphoSite, REACH, RLIMS-P, SIGNOR, Sparser, phosphoELM; PMID 16118204, 22926167, 23633483, 25070718, 25766872, 27618008, 31795496, 32195254]
- PINX1: Ser110 [PhosphoSite, SIGNOR; PMID 20573420]; Ser117 [PhosphoSite, SIGNOR; PMID 20573420]; Thr141 [PhosphoSite, SIGNOR; PMID 20573420]; Ser226 [PhosphoSite, SIGNOR; PMID 20573420]; Thr317 [PhosphoSite, SIGNOR; PMID 20573420]
- PKMYT1: Ser426 [HPRD, KEA, PhosphoNetworks, PhosphoSite, SIGNOR, Sparser, dbPTM, phosphoELM; PMID 12738781, 26899266]; Thr495 [HPRD, KEA, PhosphoNetworks, PhosphoSite, SIGNOR, Sparser, phosphoELM; PMID 12738781, 18691976, 27603133]
- PLEKHG6: Thr574 [PhosphoSite, REACH, RLIMS-P, SIGNOR, Sparser; PMID 18694934]
- PLK1: Thr210 [KEA, REACH, RLIMS-P, Sparser; PMID 12207013, 19706760, 24785407, 25925375, 27568005]
- PPP1R7: Ser24 [PhosphoSite]; Ser27 [PhosphoSite]; Ser44 [PhosphoSite]; Ser47 [PhosphoSite]; Thr277 [PhosphoSite]
- PPP6R2: Thr10 [PhosphoSite]; Ser289 [PhosphoSite]
- PRC1: Ser615 [HPRD, PhosphoSite]; Thr616 [PhosphoSite]
- PRKAA2: Thr172 [PhosphoSite]
- PRKDC: Ser3205 [PhosphoSite, REACH, RLIMS-P, SIGNOR, Sparser; PMID 24844881, 25550082, 25925375]
- PRKN: Ser378 [PhosphoSite, REACH, SIGNOR, Sparser; PMID 26387737, 26431023]
- PTEN: Ser380 [PhosphoSite, REACH, RLIMS-P, Sparser; PMID 24811168, 27819275, 32532965]; Thr382 [PhosphoSite, REACH, RLIMS-P; PMID 24706748, 32532965]; Thr383 [PhosphoSite, REACH; PMID 32532965]
- PTPN1: Ser286 [PhosphoSite, REACH, RLIMS-P, SIGNOR; PMID 23348582]; Ser393 [PhosphoSite, RLIMS-P; PMID 23348582]
- RACGAP1: Ser149 [dbPTM; PMID 19468300]; Ser157 [HPRD, PhosphoSite, RLIMS-P, SIGNOR, Sparser, dbPTM, phosphoELM; PMID 19468302, 30649923, 19007248, 19468300, 19690332]; Ser164 [HPRD, PhosphoSite, RLIMS-P, dbPTM, phosphoELM; PMID 19468300, 16565220, 17081983, 19468302]; Ser170 [HPRD, PhosphoSite, SIGNOR, dbPTM, phosphoELM; PMID 19468302, 16565220, 19007248, 19468300]; Ser214 [HPRD, PhosphoSite, SIGNOR, phosphoELM; PMID 19468302]; Thr260 [PhosphoSite, SIGNOR; PMID 19468302]
- RAD21: Ser175 [PhosphoSite]; Ser454 [PhosphoSite, Reactome]
- RAD51: Ser14 [PhosphoSite, REACH, RLIMS-P, SIGNOR, Sparser; PMID 22325348, 22325354, 23675572, 24835992, 25852742, 26059434, 26745677, 26811421, 28415805, 29216366, 33433732, 34197606]
- RAF1: Ser338 [REACH, SIGNOR, Sparser; PMID 27003818, 28953239]; Ser339 [REACH, RLIMS-P, SIGNOR, Sparser; PMID 27003818, 28953239]
- RAN: Ser135 [HPRD, PhosphoSite, RLIMS-P, SIGNOR; PMID 16930555]
- RAP1GAP: Ser525 [PhosphoSite, RLIMS-P, SIGNOR; PMID 25329897]
- RBBP8: Thr693 [PhosphoSite]; Ser723 [PhosphoSite, REACH; PMID 34343212]; Thr731 [PhosphoSite]
- REST: Ser1030 [PhosphoSite, REACH, SIGNOR, Sparser; PMID 25453754, 30862113]
- RIOK2: Ser335 [PhosphoSite, REACH, RLIMS-P, SIGNOR; PMID 21880710, 28821723]; Ser380 [PhosphoSite, REACH, SIGNOR, Sparser; PMID 21880710, 28821723, 33946813]; Ser548 [PhosphoSite, REACH, SIGNOR; PMID 21880710, 28821723]
- RSF1: Ser1359 [PhosphoSite, REACH, RLIMS-P, SIGNOR, Sparser; PMID 26259146, 34147108]
- RUVBL1: Thr239 [PhosphoSite, RLIMS-P, Sparser; PMID 26201077]
- SMAD4: Thr197 [SIGNOR; PMID 35437307]
- SNCA: Ser129 [HPRD, PhosphoSite, REACH, SIGNOR, Sparser, phosphoELM; PMID 19004816, 19889641, 28067771, 33428941]
- SNCB: Ser118 [HPRD, PhosphoSite, SIGNOR; PMID 19889641]
- SREBF1: Thr424 [RLIMS-P, SIGNOR; PMID 27579997]; Ser467 [SIGNOR; PMID 27579997]; Ser486 [SIGNOR; PMID 27579997]
- SRI: Thr155 [PhosphoSite, SIGNOR; PMID 24427308]
- STARD9: Ser312 [SIGNOR; PMID 25501367]
- STIL: Ser1108 [PhosphoSite]; Ser1116 [PhosphoSite]
- STK3: Ser15 [PhosphoSite, REACH, SIGNOR, Sparser; PMID 30611117, 33280275, 37739411]; Ser18 [PhosphoSite, REACH, Sparser; PMID 33280275]; Ser316 [PhosphoSite, REACH, Sparser; PMID 33280275]
- STK38: Thr7 [PhosphoSite, REACH, Sparser; PMID 26057687, 31185650]; Thr183 [PhosphoSite, REACH, SIGNOR, Sparser; PMID 26057687, 31185650]; Thr407 [PhosphoSite, REACH, SIGNOR, Sparser; PMID 26057687, 31185650]
- SUGT1: Ser331 [HPRD, PhosphoSite, SIGNOR; PMID 22869522]
- SUN1: Ser138 [PhosphoSite, RLIMS-P, SIGNOR; PMID 25482198]
- SUZ12: Ser539 [PhosphoSite, SIGNOR; PMID 25855382]; Ser541 [PhosphoSite, SIGNOR; PMID 25855382]; Ser546 [PhosphoSite, SIGNOR; PMID 25855382]
- SVIL: Ser238 [PhosphoSite, REACH, RLIMS-P, SIGNOR, Sparser; PMID 23750008]
- TERF1: Ser435 [HPRD, PhosphoSite, REACH, RLIMS-P, SIGNOR, phosphoELM; PMID 18625707]
- TEX14: Ser437 [PhosphoSite, SIGNOR; PMID 22405274]
- TNKS: Thr839 [PhosphoSite, SIGNOR; PMID 21818122]; Thr930 [PhosphoSite, SIGNOR; PMID 21818122]; Ser978 [PhosphoSite, SIGNOR; PMID 21818122]; Thr982 [PhosphoSite, SIGNOR; PMID 21818122]; Thr1128 [PhosphoSite, SIGNOR; PMID 21818122]
- TOP2A: Ser1337 [HPRD, PhosphoSite, REACH, SIGNOR, phosphoELM; PMID 18171681, 25328138]; Thr1343 [HPRD, PhosphoSite, phosphoELM]; Ser1525 [HPRD, PhosphoSite, REACH, SIGNOR, phosphoELM; PMID 18171681, 19098900, 25328138]
- TOPORS: Ser718 [PhosphoSite, REACH, SIGNOR, Sparser, dbPTM; PMID 19473992, 19821153, 22018829, 22852086, 24265276, 24667170, 26899266, 30862113, 33670160]
- TP53BP1: Ser1618 [PhosphoSite, REACH, RLIMS-P, SIGNOR, Sparser; PMID 24703952, 25607646, 25789670]
- TP73: Thr27 [NCI-PID, PhosphoSite, REACH, RLIMS-P, SIGNOR, Sparser, dbPTM; PMID 18174154, 18418051, 22084676, 23948487]
- TPT1: Ser46 [HPRD, KEA, NCI-PID, PhosphoNetworks, PhosphoSite, RLIMS-P, SIGNOR, Sparser, dbPTM, phosphoELM; PMID 12167714, 17287340, 18669648, 20068231, 21187478, 32232973]; Ser64 [HPRD, KEA, NCI-PID, PhosphoNetworks, SIGNOR, Sparser, dbPTM, phosphoELM; PMID 12167714]
- TRIOBP: Thr447 [SIGNOR; PMID 22820163]; Thr457 [PhosphoSite]; Thr2229 [PhosphoSite, SIGNOR; PMID 22820163]
- TSC1: Ser468 [PhosphoSite, REACH, RLIMS-P, Sparser; PMID 29559472, 35096832]; Ser579 [PhosphoSite]
- TTK: Thr12 [PhosphoSite, SIGNOR; PMID 26119734]; Thr33 [PhosphoSite, SIGNOR; PMID 26119734]; Ser37 [PhosphoSite, SIGNOR; PMID 26119734]; Thr46 [PhosphoSite, SIGNOR; PMID 26119734]; Ser108 [PhosphoSite, SIGNOR; PMID 26119734]; Thr210 [PhosphoSite, SIGNOR; PMID 26119734]; Ser214 [PhosphoSite, SIGNOR; PMID 26119734]; Ser291 [PhosphoSite, SIGNOR; PMID 26119734]; Ser321 [PhosphoSite, SIGNOR; PMID 26119734]; Ser333 [PhosphoSite, SIGNOR; PMID 26119734]; Ser345 [PhosphoSite, SIGNOR; PMID 26119734]; Ser362 [PhosphoSite, SIGNOR; PMID 26119734]; Ser363 [PhosphoSite, SIGNOR; PMID 26119734]; Thr371 [PhosphoSite, SIGNOR; PMID 26119734]; Thr458 [PhosphoSite, SIGNOR; PMID 26119734]; Thr564 [PhosphoSite, SIGNOR; PMID 26119734]; Thr594 [PhosphoSite, SIGNOR; PMID 26119734]; Thr676 [PhosphoSite]
- USP16: Ser330 [PhosphoSite, SIGNOR; PMID 26323689]; Ser386 [PhosphoSite, SIGNOR; PMID 26323689]; Ser486 [PhosphoSite, RLIMS-P, SIGNOR; PMID 26323689]
- VIM: Ser56 [PhosphoSite, REACH, RLIMS-P, Sparser; PMID 27603133, 28390425, 32328567]; Ser83 [HPRD, PhosphoSite, REACH, RLIMS-P, SIGNOR, Sparser, phosphoELM; PMID 16260496, 18056432, 27603133, 28953239, 31040125, 31973707]; Thr327 [PhosphoSite]; Thr336 [PhosphoSite]; Ser339 [PhosphoSite]; Ser459 [PhosphoSite, REACH, RLIMS-P, Sparser; PMID 24196446, 34152688]
- WDCP: Ser686 [PhosphoSite, SIGNOR; PMID 30297404]; Ser695 [PhosphoSite, SIGNOR; PMID 30297404]
- WDR62: Ser897 [PhosphoSite]
- WEE1: Ser53 [HPRD, KEA, NCI-PID, PhosphoNetworks, PhosphoSite, REACH, RLIMS-P, Reactome, SIGNOR, Sparser, dbPTM, phosphoELM; PMID 15070733, 16085715, 15350223, 19489726, 23051732, 26899266, 28415805, 30067982]; Ser123 [NCI-PID, REACH, RLIMS-P, SIGNOR, Sparser; PMID 15070733, 15350223, 16085715, 19489726, 30067982]
- YAP1: Thr77 [PhosphoSite]
- YBX1: Ser174 [SIGNOR; PMID 36805592]; Ser176 [SIGNOR; PMID 36805592]
- YY1: Thr39 [PhosphoSite, RLIMS-P, SIGNOR, Sparser; PMID 21253604, 22248053, 23226345]
- ZMYM2: Ser303 [PhosphoSite, SIGNOR; PMID 25855382]; Ser305 [PhosphoSite, SIGNOR; PMID 25855382]; Ser309 [PhosphoSite, SIGNOR; PMID 25855382]